MNXR148502: D-glutamine:D-glutamyl-peptide 5-glutamyltransferase

Reaction: D-glutamine (MNXM1819) + N(5)-D-glutamino group (MNXM738966) = NH4(+) (MNXM729302) + 5-D-Glutamyl-D-glutamyl-peptide (MNXM93002)
Not balanced or not checked.
Compounds:
- D-glutamine (MNXM1819; chebi:58000), C5H10N2O3, charge 0, SMILES NC(=O)CC[C@@H]([NH3+])C(=O)[O-]
- N(5)-D-glutamino group (MNXM738966; chebi:32676), C5H9N2O3*, charge 0, SMILES [*]NC(=O)CC[C@@H](N)C(=O)O
- NH4(+) (MNXM729302; chebi:28938), H4N, charge 1, SMILES [H][N+]([H])([H])[H]
- 5-D-Glutamyl-D-glutamyl-peptide (MNXM93002; keggC:C03933), C10H16N3O6*, charge 0, SMILES [*]NC(=O)CC[C@@H](NC(=O)CC[C@@H](N)C(=O)O)C(=O)O
EC numbers: 2.3.2.1 (D-glutamyltransferase)

The same reaction in each source database:
- KEGG R04012 (D-glutamine:D-glutamyl-peptide 5-glutamyltransferase): D-Glutamine + D-Glutamyl-peptide <=> Ammonia + 5-D-Glutamyl-D-glutamyl-peptide
- MetaCyc 2.3.2.1-RXN: D-glutamine + a 5-D-glutamyl-[peptide] => ammonium + a 5-D-glutamyl-D-glutamyl-peptide
